Unique genetic and epigenetic mechanisms driving signatures of paediatric diffuse high-grade glioma
Unique genetic and epigenetic mechanisms driving signatures of paediatric diffuse high-grade glioma. Chris Jones, et al. Nat Rev Cancer. ;14(10):10.1038/nrc3811. PMC4747023, F3

Growth factor binding to receptor tyrosine kinases (RTKs) activates downstream signaling through the PI3 kinase and MAP kinase signaling pathways. PI3 kinase alpha is comprised of the p85 regulatory subunit and the p110α catalytic subunit, encoded by PIK3R1 and PIK3CA, respectively. PI3K phosphorylates the signaling lipid PIP2 to generate PIP3, leading to subsequent activation of downstream cascades, including the serine/threonine kinase AKT. The PTEN tumour suppressor is a protein and lipid phosphatase that directly reverses the action of PI3K. Growth factor binding to RTKs can activate both RAS and PI3K through different adapter proteins, or through direct interaction with PI3K, depending on the specific receptor. RAS is a small G-protein which is activated when in the GTP-bound state. The NF1 tumour suppressor is a GTP-ase activating protein that negatively regulates RAS activity. RAS participates in PI3K pathway signaling as well as downstream signaling through the serine/threonine kinase BRAF to additional downstream targets in the MAP kinase pathway. The frequency of mutations for the most recurrently mutated components of these pathways in paediatric high-grade glioma are indicated–. Some mutations show different frequencies in cortical (Cort) versus thalamic/midline HGGs or DIPGs. Of note, PTEN and EGFR mutations, which are frequent in adults, are not highly recurrent in childhood HGGs. mut: mutated, amp: amplified

Candidate Homo sapiens genes, from OCR of the figure and alias matching: PDGFRA, FGFR1, IGF1R, CORT, PIK3CA, BRAF, PTEN
